# Metharbital (JAN/INN)
KEGG drug D01382
Also called: Gemonil (TN)

Properties
- Formula: C9H14N2O3
- Exact mass: 198.1004
- Mol weight: 198.22

Efficacy
- Anticonvulsant

Pathways of the targets
- Neuroactive ligand-receptor interaction (hsa04080)
- GABAergic synapse (hsa04727)

Class
- Neuropsychiatric agent
- DG03199  Antiepileptic agent
- DG01904  Barbiturate antiepileptic

Classification
- Anatomical Therapeutic Chemical (ATC) classification > N NERVOUS SYSTEM > N03 ANTIEPILEPTICS > N03A ANTIEPILEPTICS > N03AA Barbiturates and derivatives > N03AA30 Metharbital
- Drug groups > Neuropsychiatric agent > DG03199  Antiepileptic agent > DG01904  Barbiturate antiepileptic
- Target-based classification of drugs > Ion channels > Ligand-gated ion channels > GABA (ionotropic) > GABR

Comment
- Barbiturate derivative
- ATC code: N03AA30

Cross-references
- CAS: 50-11-3
- PubChem: 7848445
- PDB-CCD: VOK[PDBj]
- LigandBox: D01382
- NIKKAJI: J1.357I
